Reaction: alpha-D-glucosamine (MNXM1105686) [side 1] + H(+) (MNXM1) [side 1] + ADP (MNXM40333) [side 1] + phosphate (MNXM9) [side 1] = alpha-D-glucosamine (MNXM1105686) [side 2] + ATP (MNXM3) [side 1] + H2O (WATER) [side 1]
Mass and charge balanced. Transport between compartments.
Compounds:
- alpha-D-glucosamine (MNXM1105686; chebi:44678), C6H13NO5, charge 0, SMILES N[C@@H]1[C@@H](O)[C@H](O)[C@@H](CO)O[C@@H]1O
- H(+) (MNXM1; mnx:PROTON), H, charge 1, SMILES [H+]
- ADP (MNXM40333; chebi:456216), C10H12N5O10P2, charge -3, SMILES NC1=NC=NC2=C1N=CN2[C@@H]1O[C@H](COP(=O)([O-])OP(=O)([O-])[O-])[C@@H](O)[C@H]1O
- phosphate (MNXM9; chebi:43474), HO4P, charge -2, SMILES [H]OP(=O)([O-])[O-]
- ATP (MNXM3; chebi:30616), C10H12N5O13P3, charge -4, SMILES NC1=NC=NC2=C1N=CN2[C@@H]1O[C@H](COP(=O)([O-])OP(=O)([O-])OP(=O)([O-])[O-])[C@@H](O)[C@H]1O
- H2O (WATER; mnx:WATER), H2O, charge 0, SMILES [H]O[H]

The same reaction in each source database:
- ModelSEED: H2O [inside] + ATP [inside] + alpha-D-glucosamine [outside] = ADP [inside] + Phosphate [inside] + H+ [inside] + alpha-D-glucosamine [inside]

Names: monosaccharide-transporting ATPase; 3.6.3.17-RXN.ce.metaexp.CPD-12538_CPD-12538; ATP phosphohydrolase (monosaccharide-importing)
EC numbers: 3.6.3.17 (Transferred entry: 7.5.2.8)
Source identifiers: ModelSEED rxn18397
MetaNetX MNXR174719
